LINC00311 (Homo sapiens): relations recorded in Comparative Toxicogenomics Database

LINC00311 is affected by 2-palmitoylglycerol [PMID 37199045]; N,N-diethyl-m-toluamide [PMID 28991164]; bisphenol A [PMID 31601247]; cisplatin [PMID 27392435]; fipronil [PMID 28991164]; fulvestrant [PMID 31601247]; graphene oxide [PMID 29348435]; paracetamol [PMID 26690555]; propanal [PMID 26079696].